Organism: Pseudomonas aeruginosa PAO1
Location: Unknown
Specific function: protein binding

Gene Ontology:
Function: protein binding

Protein: conserved hypothetical protein (PA2822)